Lysine Metabolism in Escherichia coli APEC O1
Subsystem of iAPECO1_1312, a genome-scale metabolic model of Escherichia coli APEC O1. It holds 3 reactions and 3 genes.

1. Piperideine dehydrogenase, EC 1.5.1
   2 H2O + NAD+ + Piperideine → 5-Aminopentanoate + H+ + NADH  (cytosol)
   Genes: APECO1_RS18090
   MetaNetX MNXR103138

2. Glutarate-semialdehyde:NAD+ oxidoreductase, EC 1.2.1.20
   H2O + NAD+ + 5-Oxopentanoate ⇌ Glutarate + 2 H+ + NADH  (cytosol)
   Genes: APECO1_RS15155
   Rhea 12065, 12064; KEGG R02401; MetaNetX MNXR102248

3. Glutaryl-CoA synthetase, EC 6.2.1.6
   ATP + CoA + Glutarate → ADP + Glutaryl-CoA mitochondria + Phosphate  (cytosol)
   Genes: APECO1_RS03510
   Rhea 14172, 14169; KEGG R02402; MetaNetX MNXR100212

Genes: APECO1_RS18090, APECO1_RS15155, APECO1_RS03510